MNXR203714: reaction in the MetaNetX namespace

Reaction: L-leucyl-L-phenylalanine (MNXM1371377) + N(alpha)-formyl-L-methionine (MNXM734252) = N(alpha)-formyl-L-methionyl-L-leucyl-L-phenylalanine (MNXM19700) + H2O (WATER)
Mass and charge balanced.

The same reaction in each source database:
- Rhea 83443: N(alpha)-formyl-L-methionyl-L-leucyl-L-phenylalanine + H2O = L-leucyl-L-phenylalanine + N(alpha)-formyl-L-methionine
